# Dehydroascorbate
KEGG compound C05422
Also called: Dehydroascorbic acid; L-Dehydroascorbate; L-Dehydroascorbic acid

Properties:
  Formula: C6H6O6
  Exact mass: 174.0164
  Mol weight: 174.11

Reactions:
  Oxygen + 2 Ascorbate <=> 2 Dehydroascorbate + 2 H2O (R00068, EC 1.10.3.3)
  Ascorbate + Hydrogen peroxide <=> Dehydroascorbate + 2 H2O (R00644, EC 1.11.1.11)
  Dehydroascorbate + 2 Glutathione <=> Glutathione disulfide + Ascorbate (R01108, EC 1.8.5.1)
  2 Monodehydroascorbate + Acceptor <=> 2 Dehydroascorbate + Reduced acceptor (R03185)
  2 Monodehydroascorbate <=> Dehydroascorbate + Ascorbate (R03186, EC 1.11.1.11)
  Dehydroascorbate + H2O <=> (4R,5S)-4,5,6-Trihydroxy-2,3-dioxohexanoate (R04785, EC 3.1.1.17)
  Violaxanthin + Ascorbate <=> Antheraxanthin + Dehydroascorbate + H2O (R07178, EC 1.23.5.1)
  Antheraxanthin + Ascorbate <=> Zeaxanthin + Dehydroascorbate + H2O (R07179, EC 1.23.5.1)
  1-Aminocyclopropane-1-carboxylate + Ascorbate + Oxygen <=> Ethylene + Cyanide ion + Dehydroascorbate + CO2 + 2 H2O (R07214, EC 1.14.17.4)
  Ascorbate + 2 Ferricytochrome c <=> Dehydroascorbate + 2 Ferrocytochrome c + 2 H+ (R07679, EC 1.3.2.3)
  Trypanothione + Dehydroascorbate <=> Trypanothione disulfide + Ascorbate (R08358)
  Violaxanthin + 2 Ascorbate <=> Zeaxanthin + 2 Dehydroascorbate + 2 H2O (R10055, EC 1.23.5.1)
  L-Galactono-1,4-lactone + 4 Ferricytochrome c <=> Dehydroascorbate + 4 Ferrocytochrome c + 4 H+ (R12144, EC 1.3.2.3)

Pathways:
  Ascorbate and aldarate metabolism (map00053)
  Glutathione metabolism (map00480)
  Metabolic pathways (map01100)

Cross-references:
  CAS: 490-83-5
  PubChem: 7786
  ChEBI: 27956
  KNApSAcK: C00007380
  PDB-CCD: UU3[PDBj]
  J-GLOBAL: J12.580F
